EC 3.4.17.B6: tubulinyl-Glu carboxypeptidase (BRENDA)
Reaction: cleavage of gamma-linked Glu residues from the side chain of alpha- and beta-tubulin
Class: Hydrolases > Acting on peptide bonds (peptidases) > Metallocarboxypeptidases
Synonyms: AGBL5, CCP1, CCP5, ccpp-6, cytosolic carboxypeptidase 1, cytosolic carboxypeptidase 6, cytosolic carboxypeptidase-like protein 5, deglutamylase